MNXR199504: reaction in the MetaNetX namespace

Reaction: octanoyl-CoA + 3 malonyl-CoA + 3 H(+) + a holo acp domain within a [polyketide synthase] = 3 CO2 + 3-heptyl-2,4-dihydroxy-6-methylbenzoyl-[pks] + 4 CoA + H2O
Mass and charge balanced.
Compounds:
- octanoyl-CoA (MNXM1093479; chebi:57386), C29H46N7O17P3S, charge -4, SMILES CCCCCCCC(=O)SCCNC(=O)CCNC(=O)[C@H](O)C(C)(C)COP(=O)([O-])OP(=O)([O-])OC[C@H]1O[C@@H](N2C=NC3=C2N=CN=C3N)[C@H](O)[C@@H]1OP(=O)([O-])[O-]
- malonyl-CoA (MNXM1106093; chebi:57384), C24H33N7O19P3S, charge -5, SMILES CC(C)(COP(=O)([O-])OP(=O)([O-])OC[C@H]1O[C@@H](N2C=NC3=C2N=CN=C3N)[C@H](O)[C@@H]1OP(=O)([O-])[O-])[C@@H](O)C(=O)NCCC(=O)NCCSC(=O)CC(=O)[O-]
- H(+) (MNXM1; mnx:PROTON), H, charge 1, SMILES [H+]
- a holo acp domain within a [polyketide synthase] (MNXM3339; metacycM:Polyketide-ACP-Proteins), C14H25N3O8PS*2, charge -1, SMILES [*]N[C@@H](COP(=O)([O-])OCC(C)(C)[C@@H](O)C(=O)NCCC(=O)NCCS)C([*])=O
- CO2 (MNXM13; chebi:16526), CO2, charge 0, SMILES O=C=O
- 3-heptyl-2,4-dihydroxy-6-methylbenzoyl-[pks] (MNXM1562632; metacycM:3-heptyl-24-dihydroxy-6-methylbenzoyl-pks), C28H43N3O11PS*2, charge -1, SMILES [*]N[C@@H](COP(=O)([O-])OCC(C)(C)[C@@H](O)C(=O)NCCC(=O)NCCSC(=O)C1=C(O)C=C(O)C=C1CCCCCCC)C([*])=O
- CoA (MNXM727276; chebi:57287), C21H32N7O16P3S, charge -4, SMILES CC(C)(COP(=O)([O-])OP(=O)([O-])OC[C@H]1O[C@@H](N2C=NC3=C2N=CN=C3N)[C@H](O)[C@@H]1OP(=O)([O-])[O-])[C@@H](O)C(=O)NCCC(=O)NCCS
- H2O (WATER; mnx:WATER), H2O, charge 0, SMILES [H]O[H]
EC numbers: 2.3.1

The same reaction in each source database:
- MetaCyc RXN-22746: octanoyl-CoA + 3 malonyl-CoA + a holo acp domain within a [polyketide synthase] + 3 H+ => 3-heptyl-2,4-dihydroxy-6-methylbenzoyl-[pks] + 4 coenzyme A + 3 CO2 + H2O
